Data on one enzyme class from the literature (BRENDA) (part 3 of 3)
Reaction: ATP + succinate + CoA = ADP + phosphate + succinyl-CoA

Ramos-Vera, W.H.; Labonte, V.; Weiss, M.; Pauly, J.; Fuchs, G. Regulation of autotrophic CO2 fixation in the archaeon Thermoproteus neutrophilus (2010), J. Bacteriol., 192, 5329-5340.
Organisms: Pyrobaculum neutrophilum, Pyrobaculum neutrophilum DSM 2338
Function: physiological function (the enzyjme is involved in autotrophic CO2 fixation) [Pyrobaculum neutrophilum]
Expression: down-regulated (approximately 10fold downregulated in presence of acetate, 4-hydroxybutyrate, succinate or pyruvate) [Pyrobaculum neutrophilum]
Source tissue: culture condition:4-hydroxybutyrate-grown cell [Pyrobaculum neutrophilum]; culture condition:acetate-grown cell [Pyrobaculum neutrophilum]; culture condition:autotrophically-grown cell [Pyrobaculum neutrophilum]; culture condition:pyruvate-grown cell [Pyrobaculum neutrophilum]; culture condition:succinate-grown cell [Pyrobaculum neutrophilum]
Temperature optimum: 65 °C (assay at) [Pyrobaculum neutrophilum]
Cloning: expression in Escherichia coli [Pyrobaculum neutrophilum]

Bishop, D.F.; Tchaikovskii, V.; Hoffbrand, A.V.; Fraser, M.E.; Margolis, S. X-linked sideroblastic anemia due to carboxyl-terminal ALAS2 mutations that cause loss of binding to the beta-subunit of succinyl-CoA synthetase (SUCLA2) (2012), J. Biol. Chem., 287, 28943-28955.
Organisms: Homo sapiens
Natural substrates and products: the enzyme beta-subunit binds strongly to wild-type erythroid-specific aminolevulinic acid synthase, but not to the mutants M567V and S568G, aminolevulinic acid synthase mutant R452C shows binding to the succinyl-CoA synthetase, but with reduced affinity and positive cooperativity for succinyl-CoA
Function: C-terminal mutations in the erythroid-specific aminolevulinic acid synthase gene ALAS2 cause loss of binding to the beta-subunit of succinyl-CoA synthetase, SUCLA2, resulting in reduced mitochondrial enzymatic activity and X-linked sideroblastic anemia; physiological function (probable role of an aminolevulinic acid synthase ALAS2-succinyl-CoA synthetase complex in the regulation of erythroid heme biosynthesis)
Localisation: mitochondrion
Source tissue: erythroid cell
Cloning: expression of the maltose-binding protein-tagged beta-subunit of succinyl-CoA synthetase, SUCLA2, in Escherichia coli strain Top10
Purification: recombinant maltose-binding protein-tagged beta-subunit of succinyl-CoA synthetase, SUCLA2, from Escherichia coli strain Top10 by amylose affinity chromatography and gel filtration
Application: molecular biology (the maltose-binding protein-tagged beta-subunit of succinyl-CoA synthetase, SUCLA2, bound to an amylose resin, is used as an affinity ligand to bind FPLC-purified wild-type and some mutant erythroid-specific aminolevulinic acid synthases, ALAS2)

Luis, P.B.; Ruiter, J.; Ijlst, L.; de Almeida, I.T.; Duran, M.; Wanders, R.J.; Silva, M.F. Valproyl-CoA inhibits the activity of ATP- and GTP-dependent succinate:CoA ligases (2013), J. Inherit. Metab. Dis., 37, 353-357.
Organisms: Homo sapiens
Natural substrates and products: ATP + succinate + CoA <=> ADP + phosphate + succinyl-CoA
Cofactors: ADP; ATP
Inhibitors (-): no inhibition by valproic acid; valproyl-CoA (45-55% inhibition at 1 mM); zinc chloride
Function: malfunction (inhibition of the enzyme might influence the activity of nucleoside diphosphate kinase inducing an imbalance of nucleotides in the mitochondria and eventually mitochondrial DNA depletion. This may account for the potential liver failure associated with valproate therapy, reported in patients with deficiencies within the mitochondrial DNA replicase system such as polymerase gamma 1); metabolism (key role of the enzyme in the Krebs cycle); physiological function (the enzme is bound to the nucleoside diphosphate kinase, which is responsible for the mitochondrial (deoxy)nucleotide synthesis)
Localisation: mitochondrion
Source tissue: fibroblast

Kacso, G.; Ravasz, D.; Doczi, J.; Nemeth, B.; Madgar, O.; Saada, A.; Ilin, P.; Miller, C.; Ostergaard, E.; Iordanov, I.; Adams, D.; Vargedo, Z.; Araki, M.; Araki, K.; Nakahara, M.; Ito, H.; Gal, A.; Molnar, M.J.; Nagy, Z.; Patocs, A.; Adam-Vizi, V.; Chinopoulos, C. Two transgenic mouse models for beta-subunit components of succinate-CoA ligase yielding pleiotropic metabolic alterations (2016), Biochem. J., 473, 3463-3485 .
Organisms: Mus musculus
Natural substrates and products: ATP + succinate + CoA -> ADP + phosphate + succinyl-CoA
Substrates and products: ATP + succinate + CoA -> ADP + phosphate + succinyl-CoA
Cofactors: ATP
Source tissue: brain; heart; liver
Subunits: x * 55000, SDS-PAGE

Luis, P.; Ruiter, J.; IJlst, L.; De Almeida, I.; Duran, M.; Wanders, R.; Silva, M. Valproyl-CoA inhibits the activity of ATP- and GTP-dependent succinate CoA ligases (2014), J. Inherit. Metab. Dis., 37, 353-357 .
Organisms: Homo sapiens
Natural substrates and products: ADP + phosphate + succinyl-CoA <=> ATP + succinate + CoA; ATP + succinate + CoA <=> ADP + phosphate + succinyl-CoA
Cofactors: ATP
Inhibitors (-): not inhibited by valproic acid; valproyl-CoA (45-55% inhibition at 1 mM); ZnCl2 (complete inhibition at 1mM)
KM: 0.25 mM for ATP (at pH 8.0 and 37°C)
Localisation: mitochondrion
Source tissue: fibroblast

Carrozzo, R.; Verrigni, D.; Rasmussen, M.; de Coo, R.; Amartino, H.; Bianchi, M.; Buhas, D.; Mesli, S.; Naess, K.; Born, A.P.; Woldseth, B.; Prontera, P.; Batbayli, M.; Ravn, K.; Joensen, F.; Cordelli, D.M.; Santorelli, F.M.; Tulinius, M.; Darin, N.; Duno, M.; Jouvencel, P.; Burlina, A.; Stangoni, G.; , B. Succinate-CoA ligase deficiency due to mutations in SUCLA2 and SUCLG1 phenotype and genotype correlations in 71 patients (2016), J. Inherit. Metab. Dis., 39, 243-252 .
Organisms: Homo sapiens
Natural substrates and products: ATP + succinate + CoA -> ADP + phosphate + succinyl-CoA
Cofactors: ATP
Function: malfunction (enzyme mutations cause the encephalomyopathic mitochondrial DNA depletion syndrome with methylmalonic aciduria)
Variants: A103D (the mutation is associated with encephalomyopathic mitochondrial DNA depletion syndrome); G424D (the mutation is associated with encephalomyopathic mitochondrial DNA depletion syndrome); I402Y (the mutation is associated with encephalomyopathic mitochondrial DNA depletion syndrome); R284C (the mutation is associated with encephalomyopathic mitochondrial DNA depletion syndrome); R40T (the mutation is associated with encephalomyopathic mitochondrial DNA depletion syndrome); V370E (the mutation is associated with encephalomyopathic mitochondrial DNA depletion syndrome)

Huang, X.; Bedoyan, J.K.; Demirbas, D.; Harris, D.J.; Miron, A.; Edelheit, S.; Grahame, G.; DeBrosse, S.D.; Wong, L.J.; Hoppel, C.L.; Kerr, D.S.; Anselm, I.; Berry, G.T. Succinyl-CoA synthetase (SUCLA2) deficiency in two siblings with impaired activity of other mitochondrial oxidative enzymes in skeletal muscle without mitochondrial DNA depletion (2017), Mol. Genet. Metab., 120, 213-222 .
Organisms: Homo sapiens
Natural substrates and products: ADP + phosphate + succinyl-CoA <=> ATP + succinate + CoA; ATP + succinate + CoA <=> ADP + phosphate + succinyl-CoA
Cofactors: ADP; ATP
KM: 1.33 mM for succinate (at pH 8.0 and 37°C)
Function: malfunction (enzyme mutations result in succinyl-CoA ligase (ATP-forming) or succinyl-CoA synthetase (ADP-forming) deficiency, a mitochondrial tricarboxylic acid cycle disorder)
Source tissue: fibroblast; skeletal muscle
Variants: A307V (the mutation is associated with succinyl-CoA ligase (ATP-forming) or succinyl-CoA synthetase (ADP-forming) deficiency); M329V (the mutation is associated with succinyl-CoA ligase (ATP-forming) or succinyl-CoA synthetase (ADP-forming) deficiency)

Gomes, C.; Palma, N.; Pons, M.J.; Magallon-Tejada, A.; Sandoval, I.; Tinco-Valdez, C.; Gutarra, C.; Del Valle-Mendoza, J.; Ruiz, J.; Matsuoka, M. Succinyl-CoA synthetase New antigen candidate of Bartonella bacilliformis (2016), PLoS Negl. Trop. Dis., 10, e0004989 .
Organisms: Bartonella bacilliformis
Natural substrates and products: ATP + succinate + CoA -> ADP + phosphate + succinyl-CoA
Cofactors: ATP
Subunits: x * 30990, calculated from amino acid sequence

Zhao, Y.; Tian, J.; Sui, S.; Yuan, X.; Chen, H.; Qu, C.; Du, Y.; Guo, L.; Du, H. Loss of succinyl-CoA synthase ADP-forming ? subunit disrupts mtDNA stability and mitochondrial dynamics in neurons (2017), Sci. Rep., 7, 7169 .
Organisms: Mus musculus
Natural substrates and products: ADP + phosphate + succinyl-CoA <=> ATP + succinate + CoA; ATP + succinate + CoA <=> ADP + phosphate + succinyl-CoA
Cofactors: ATP
Function: malfunction (enzyme deficiency induces severe mitochondrial dysfunction including lowered oxidative phosphorylation efficiency, increased mitochondrial superoxide production, and mitochondrial DNA depletion as well as aberrations of mitochondrial fusion and fission proteins, which eventually leads to neuronal stress)
Localisation: mitochondrion
Source tissue: neuron
Subunits: x * 45000, SDS-PAGE

Zhong, Z.; Li, L.; Chang, P.; Xie, H.; Zhang, H.; Igarashi, Y.; Li, N.; Luo, F. Differential gene expression profiling analysis in Pleurotus ostreatus during interspecific antagonistic interactions with Dichomitus squalens and Trametes versicolor (2017), Fungal Biol., 121, 1025-1036 .
Organisms: Pleurotus ostreatus
Natural substrates and products: ATP + succinate + CoA -> ADP + phosphate + succinyl-CoA
Expression: up-regulated (the enzyme gene is upregulated in Pleurotus ostreatus under the interaction with Dichomitus squalens and Trametes versicolor)

Zhang, B.; Lingga, C.; Bowman, C.; Hackmann, T.J. A new pathway for forming acetate and synthesizing ATP during fermentation in bacteria (2021), Appl. Environ. Microbiol., 87, e0295920 .
Organisms: Cutibacterium granulosum, Cutibacterium granulosum VPI 0507
Natural substrates and products: ADP + phosphate + succinyl-CoA -> ATP + succinate + CoA [Cutibacterium granulosum, Cutibacterium granulosum VPI 0507]
Function: evolution (the succinyl-CoA:acetate CoA-transferase/succinyl-CoA synthetase pathway is encoded by 30 species belonging to 5 different phyla, showing that a diverse range of bacteria encode this pathway. The SCACT/SCS pathway is important for acetate formation in many branches of the tree of life) [Cutibacterium granulosum]; metabolism (the enzyme is involved in fermentation of glucose (succinyl-CoA:acetate CoA-transferase/succinyl-CoA synthetase pathway). This pathway represents a way for bacteria to form acetate from acetyl-CoA and synthesize ATP via substrate-level phosphorylation) [Cutibacterium granulosum]
Cloning: expression in Escherichia coli 5alpha [Cutibacterium granulosum]

Huang, J.; Nguyen, V.H.; Hamblin, K.A.; Maytum, R.; van der Giezen, M.; Fraser, M.E. ATP-specificity of succinyl-CoA synthetase from Blastocystis hominis (2019), Acta Crystallogr. Sect. D, 75, 647-659.
Organisms: Blastocystis sp. subtype 1, Blastocystis sp. subtype 1 ATCC 50177
Natural substrates and products: ADP + phosphate + succinyl-CoA <=> ATP + succinate + CoA [Blastocystis sp. subtype 1, Blastocystis sp. subtype 1 ATCC 50177]; ATP + succinate + CoA <=> ADP + phosphate + succinyl-CoA [Blastocystis sp. subtype 1, Blastocystis sp. subtype 1 ATCC 50177]
Cofactors: ADP (the enzyme is specific for ADP/ATP) [Blastocystis sp. subtype 1]; ATP (the enzyme is specific for ADP/ATP) [Blastocystis sp. subtype 1]
Variants: K114betaD (there are no significant structural differences between wild type and the mutant enzyme) [Blastocystis sp. subtype 1]; K46betaE (there are no significant structural differences between wild type and the mutant enzyme) [Blastocystis sp. subtype 1]; K46betaE/K114betaD (the double mutant can use either GTP or ATP but prefers GTP) [Blastocystis sp. subtype 1]; L227betaF (the mutant has no magnesium bound) [Blastocystis sp. subtype 1]; V113betaL (there are no significant structural differences between wild type and the mutant enzyme) [Blastocystis sp. subtype 1]
Thermal stability: 82 °C (melting temperature) [Blastocystis sp. subtype 1]
Crystal structure: wild type and mutant enzymes in complex with Mg2+-ADP, hanging drop vapor diffusion method [Blastocystis sp. subtype 1]
Cloning: expressed in Escherichia coli BL21(DE3) cells [Blastocystis sp. subtype 1]
Purification: Ni-NTA agarose column chromatography and Superdex 200 gel filtration [Blastocystis sp. subtype 1]

Enzyme: EC 6.2.1.5: succinate-CoA ligase (ADP-forming).
Ramos-Vera 2010, Protein: sucC (B1Y9F9), sucD (B1Y9G0) (B1Y9F9: subunit beta, B1Y9G0: subunit alpha) [Pyrobaculum neutrophilum, Pyrobaculum neutrophilum DSM 2338]
Ramos-Vera 2010, Names used: Tneu_1463 (locus name of subunit beta) [Pyrobaculum neutrophilum]; Tneu_1464 (locus name of subunit alpha) [Pyrobaculum neutrophilum]
Bishop 2012, Protein: SUCLA2 (Q9P2R7) (beta-subunit)
Bishop 2012, Names used: Succinyl-CoA synthetase; SUCLA2
Luis 2013, Names used: ATP-specific succinate:CoA ligase; ATP-specific SUCL
Kacso 2016, Names used: ATP-forming SUCL; SUCLA2
Luis 2014, Names used: A-SUCL; ATP-dependent succinate:CoA ligase; ATP-specific succinate:CoA ligase
Carrozzo 2016, Protein: SUCLA2 (Q9P2R7) (subunit beta)
Carrozzo 2016, Names used: succinate-CoA ligase; SUCLA2
Huang 2017, Protein: SUCLA2 (Q9P2R7) (subunit beta)
Huang 2017, Names used: A-SCS; ATP-SCS; ATP-succinyl-CoA synthetase; succinyl-CoA ligase (ATP-forming); Succinyl-CoA synthetase (ADP-forming); SUCLA2
Gomes 2016, Names used: SCS-alpha; succinyl-CoA synthetase subunit alpha
Zhao 2017, Protein: Sucla2 (Q9Z2I9) (subunit beta)
Zhao 2017, Names used: SCS A-beta; SCS ADP-forming beta subunit; succinyl-CoA synthase ADP-forming beta subunit
Zhong 2017, Names used: SCS; Succinyl-CoA synthetase
Zhang 2021, Names used: SCS [Cutibacterium granulosum]; Succinyl-CoA synthetase [Cutibacterium granulosum]
Huang 2019, Protein: SCSb (B3FHP0) [Blastocystis sp. subtype 1, Blastocystis sp. subtype 1 ATCC 50177]
Huang 2019, Names used: SCS [Blastocystis sp. subtype 1]; Succinyl-CoA synthetase [Blastocystis sp. subtype 1]